CellML model, repository nickerso/Ten-Tusscher: tentusscher_2004_epi_cell

Publication: PMID 14656705

This variant (02) describes the human cardiac epicardial cell, as defined by ten Tusscher et al. in their 2004 paper.

Component membrane
  values: V = -86.2 millivolt, R = 8314.47 joule per mole kelvin, T = 310 kelvin, F = 96485.3 coulomb per millimole, Cm = 0.185 microF, V_c = 0.016404 micrometre3, stim_start = 10 millisecond, stim_period = 1000 millisecond, stim_duration = 1 millisecond, stim_amplitude = 52 picoA per picoF, diast_interval = 2000 millisecond, action_potential_duration = 347 millisecond
  i_Stim1 = {-stim_amplitude if time - floor(time / stim_period) * stim_period >= stim_start and time - floor(time / stim_period) * stim_period <= stim_start + stim_duration; otherwise 0}
  i_Stim = {i_Stim1 if time < 9100; -stim_amplitude if time >= stim_start + stim_period * 9 + diast_interval + action_potential_duration and time <= stim_start + stim_period * 9 + diast_interval + stim_duration + action_potential_duration; otherwise 0}
  d(V)/dtime = -(i_K1 + i_to + i_Kr + i_Ks + i_CaL + i_NaK + i_Na + i_b_Na + i_NaCa + i_b_Ca + i_p_K + i_p_Ca + i_Stim)
Component reversal_potentials
  values: P_kna = 0.03
  E_Na = R * T / F * ln(Na_o / Na_i)
  E_K = R * T / F * ln(K_o / K_i)
  E_Ks = R * T / F * ln((K_o + P_kna * Na_o) / (K_i + P_kna * Na_i))
  E_Ca = 0.5 * R * T / F * ln(Ca_o / Ca_i)
Component inward_rectifier_potassium_current
  values: g_K1 = 5.405 nanoS per picoF
  alpha_K1 = 0.1 / (1 + exp(0.06 * (V - E_K - 200)))
  beta_K1 = (3 * exp(0.0002 * (V - E_K + 100)) + 1 * exp(0.1 * (V - E_K - 10))) / (1 + exp((-0.5) * (V - E_K)))
  xK1_inf = alpha_K1 / (alpha_K1 + beta_K1)
  i_K1 = g_K1 * xK1_inf * sqrt(K_o / 5.4) * (V - E_K)
Component rapid_time_dependent_potassium_current
  values: g_Kr = 0.096 nanoS per picoF
  i_Kr = g_Kr * sqrt(K_o / 5.4) * Xr1 * Xr2 * (V - E_K)
Component rapid_time_dependent_potassium_current_Xr1_gate
  values: Xr1 = 0
  xr1_inf = 1 / (1 + exp((-26 - V) / 7))
  alpha_xr1 = 450 / (1 + exp((-45 - V) / 10))
  beta_xr1 = 6 / (1 + exp((V + 30) / 11.5))
  tau_xr1 = 1 * alpha_xr1 * beta_xr1
  d(Xr1)/dtime = (xr1_inf - Xr1) / tau_xr1
Component rapid_time_dependent_potassium_current_Xr2_gate
  values: Xr2 = 1
  xr2_inf = 1 / (1 + exp((V + 88) / 24))
  alpha_xr2 = 3 / (1 + exp((-60 - V) / 20))
  beta_xr2 = 1.12 / (1 + exp((V - 60) / 20))
  tau_xr2 = 1 * alpha_xr2 * beta_xr2
  d(Xr2)/dtime = (xr2_inf - Xr2) / tau_xr2
Component slow_time_dependent_potassium_current
  values: g_Ks = 0.245 nanoS per picoF
  i_Ks = g_Ks * Xs^2 * (V - E_Ks)
Component slow_time_dependent_potassium_current_Xs_gate
  values: Xs = 0
  xs_inf = 1 / (1 + exp((-5 - V) / 14))
  alpha_xs = 1100 / sqrt(1 + exp((-10 - V) / 6))
  beta_xs = 1 / (1 + exp((V - 60) / 20))
  tau_xs = 1 * alpha_xs * beta_xs
  d(Xs)/dtime = (xs_inf - Xs) / tau_xs
Component fast_sodium_current
  values: g_Na = 14.838 nanoS per picoF
  i_Na = g_Na * m^3 * h * j * (V - E_Na)
Component fast_sodium_current_m_gate
  values: m = 0
  m_inf = 1 / (1 + exp((-56.86 - V) / 9.03))^2
  alpha_m = 1 / (1 + exp((-60 - V) / 5))
  beta_m = 0.1 / (1 + exp((V + 35) / 5)) + 0.1 / (1 + exp((V - 50) / 200))
  tau_m = 1 * alpha_m * beta_m
  d(m)/dtime = (m_inf - m) / tau_m
Component fast_sodium_current_h_gate
  values: h = 0.75
  h_inf = 1 / (1 + exp((V + 71.55) / 7.43))^2
  alpha_h = {0.057 * exp((-(V + 80)) / 6.8) if V < -40; otherwise 0}
  beta_h = {2.7 * exp(0.079 * V) + 310000 * exp(0.3485 * V) if V < -40; otherwise 0.77 / (0.13 * (1 + exp((V + 10.66) / (-11.1))))}
  tau_h = 1 / (alpha_h + beta_h)
  d(h)/dtime = (h_inf - h) / tau_h
Component fast_sodium_current_j_gate
  values: j = 0.75
  j_inf = 1 / (1 + exp((V + 71.55) / 7.43))^2
  alpha_j = {((-25428) * exp(0.2444 * V) - 6.948e-06 * exp((-0.04391) * V)) * (V + 37.78) / 1 / (1 + exp(0.311 * (V + 79.23))) if V < -40; otherwise 0}
  beta_j = {0.02424 * exp((-0.01052) * V) / (1 + exp((-0.1378) * (V + 40.14))) if V < -40; otherwise 0.6 * exp(0.057 * V) / (1 + exp((-0.1) * (V + 32)))}
  tau_j = 1 / (alpha_j + beta_j)
  d(j)/dtime = (j_inf - j) / tau_j
Component sodium_background_current
  values: g_bna = 0.00029 nanoS per picoF
  i_b_Na = g_bna * (V - E_Na)
Component L_type_Ca_current
  values: g_CaL = 0.000175 litre per farad second
  i_CaL = g_CaL * d * f * fCa * 4 * V * F^2 / (R * T) * (Ca_i * exp(2 * V * F / (R * T)) - 0.341 * Ca_o) / (exp(2 * V * F / (R * T)) - 1)
Component L_type_Ca_current_d_gate
  values: d = 0
  d_inf = 1 / (1 + exp((-5 - V) / 7.5))
  alpha_d = 1.4 / (1 + exp((-35 - V) / 13)) + 0.25
  beta_d = 1.4 / (1 + exp((V + 5) / 5))
  gamma_d = 1 / (1 + exp((50 - V) / 20))
  tau_d = 1 * alpha_d * beta_d + gamma_d
  d(d)/dtime = (d_inf - d) / tau_d
Component L_type_Ca_current_f_gate
  values: f = 1
  f_inf = 1 / (1 + exp((V + 20) / 7))
  tau_f = 1125 * exp((-(V + 27)^2) / 240) + 80 + 165 / (1 + exp((25 - V) / 10))
  d(f)/dtime = (f_inf - f) / tau_f
Component L_type_Ca_current_fCa_gate
  values: fCa = 1
  alpha_fCa = 1 / (1 + (Ca_i / 0.000325)^8)
  beta_fCa = 0.1 / (1 + exp((Ca_i - 0.0005) / 0.0001))
  gama_fCa = 0.2 / (1 + exp((Ca_i - 0.00075) / 0.0008))
  fCa_inf = (alpha_fCa + beta_fCa + gama_fCa + 0.23) / 1.46
  tau_fCa = 2
  d_fCa = (fCa_inf - fCa) / tau_fCa
  d(fCa)/dtime = {0 if fCa_inf > fCa and V > -60; otherwise d_fCa}
Component calcium_background_current
  values: g_bca = 0.000592 nanoS per picoF
  i_b_Ca = g_bca * (V - E_Ca)
Component transient_outward_current
  values: g_to = 0.294 nanoS per picoF
  i_to = g_to * r * s * (V - E_K)
Component transient_outward_current_s_gate
  values: s = 1
  s_inf = 1 / (1 + exp((V + 20) / 5))
  tau_s = 85 * exp((-(V + 45)^2) / 320) + 5 / (1 + exp((V - 20) / 5)) + 3
  d(s)/dtime = (s_inf - s) / tau_s
Component transient_outward_current_r_gate
  values: r = 0
  r_inf = 1 / (1 + exp((20 - V) / 6))
  tau_r = 9.5 * exp((-(V + 40)^2) / 1800) + 0.8
  d(r)/dtime = (r_inf - r) / tau_r
Component sodium_potassium_pump_current
  values: P_NaK = 1.362 picoA per picoF, K_mk = 1 millimolar, K_mNa = 40 millimolar
  i_NaK = P_NaK * K_o / (K_o + K_mk) * Na_i / (Na_i + K_mNa) / (1 + 0.1245 * exp((-0.1) * V * F / (R * T)) + 0.0353 * exp((-V) * F / (R * T)))
Component sodium_calcium_exchanger_current
  values: K_NaCa = 1000 picoA per picoF, K_sat = 0.1, alpha = 2.5, gamma = 0.35, Km_Ca = 1.38 millimolar, Km_Nai = 87.5 millimolar
  i_NaCa = K_NaCa * (exp(gamma * V * F / (R * T)) * Na_i^3 * Ca_o - exp((gamma - 1) * V * F / (R * T)) * Na_o^3 * Ca_i * alpha) / ((Km_Nai^3 + Na_o^3) * (Km_Ca + Ca_o) * (1 + K_sat * exp((gamma - 1) * V * F / (R * T))))
Component calcium_pump_current
  values: g_pCa = 0.825 picoA per picoF, K_pCa = 0.0005 millimolar
  i_p_Ca = g_pCa * Ca_i / (Ca_i + K_pCa)
Component potassium_pump_current
  values: g_pK = 0.0146 nanoS per picoF
  i_p_K = g_pK * (V - E_K) / (1 + exp((25 - V) / 5.98))
Component calcium_dynamics
  values: Ca_i = 0.0002 millimolar, Ca_o = 2 millimolar, Ca_SR = 0.2 millimolar, g = 1, tau_g = 2 millisecond, a_rel = 0.016464 millimolar per millisecond, b_rel = 0.25 millimolar, c_rel = 0.008232 millimolar per millisecond, K_up = 0.00025 millimolar, V_leak = 8e-05 per millisecond, Vmax_up = 0.000425 millimolar per millisecond, Buf_c = 0.15 millimolar, K_buf_c = 0.001 millimolar, Buf_sr = 10 millimolar, K_buf_sr = 0.3 millimolar, V_sr = 0.001094 micrometre3
  i_rel = (a_rel * Ca_SR^2 / (b_rel^2 + Ca_SR^2) + c_rel) * d * g
  i_up = Vmax_up / (1 + K_up^2 / Ca_i^2)
  i_leak = V_leak * (Ca_SR - Ca_i)
  g_inf = {1 / (1 + (Ca_i / 0.00035)^6) if Ca_i < 0.00035; otherwise 1 / (1 + (Ca_i / 0.00035)^16)}
  d_g = (g_inf - g) / tau_g
  d(g)/dtime = {0 if g_inf > g and V > -60; otherwise d_g}
  Ca_i_bufc = 1 / (1 + Buf_c * K_buf_c / (Ca_i + K_buf_c)^2)
  Ca_sr_bufsr = 1 / (1 + Buf_sr * K_buf_sr / (Ca_SR + K_buf_sr)^2)
  d(Ca_i)/dtime = Ca_i_bufc * (i_leak - i_up + i_rel - 1 * (i_CaL + i_b_Ca + i_p_Ca - 2 * i_NaCa) / (2 * 1 * V_c * F) * Cm)
  d(Ca_SR)/dtime = Ca_sr_bufsr * V_c / V_sr * (i_up - (i_rel + i_leak))
Component sodium_dynamics
  values: Na_i = 11.6 millimolar, Na_o = 140 millimolar
  d(Na_i)/dtime = (-1) * (i_Na + i_b_Na + 3 * i_NaK + 3 * i_NaCa) * Cm / (1 * V_c * F)
Component potassium_dynamics
  values: K_i = 138.3 millimolar, K_o = 5.4 millimolar
  d(K_i)/dtime = (-1) * (i_K1 + i_to + i_Kr + i_Ks + i_p_K + i_Stim - 2 * i_NaK) * Cm / (1 * V_c * F)